A drug

[Properties]
- Formula: C15H21NO2
- Exact mass: 247.1572
- Mol weight: 247.3327

[Efficacy]
- Antiarrhythmic, Antihypertensive, Vasodilator, beta-Adrenergic receptor antagonist

[Targets]
- ADRB1
- ADRB2

[Pathways of the targets]
- Calcium signaling pathway (hsa04020)
- cGMP-PKG signaling pathway (hsa04022)
- cAMP signaling pathway (hsa04024)
- Neuroactive ligand-receptor interaction (hsa04080)
- Adrenergic signaling in cardiomyocytes (hsa04261)

[Interactions]
- Drug interaction

[Class]
- Cardiovascular agent
- DG01653  Antiarrhythmics
- DG01806  Class II antiarrhythmic agent
- DG01466  Adrenergic receptor antagonist
- DG01464  beta-Adrenergic receptor antagonist
- DG01461  beta1-Adrenergic receptor antagonist
- DG01462  beta2-Adrenergic receptor antagonist

This drug is Indenolol (INN).
KEGG drug D08078

[Classification]
- Target-based classification of drugs > G Protein-coupled receptors > Rhodopsin family > Adrenaline > ADRB1
- Target-based classification of drugs > G Protein-coupled receptors > Rhodopsin family > Adrenaline > ADRB2

[Comment]
- Propranolol derivative
- Chemical structure group: DG01323

[Cross-references]
- CAS: 60607-68-3
- PubChem: 96024768
- ChEMBL: CHEMBL153585
- LigandBox: D08078
- NIKKAJI: J20.856F
